Text mining of the figure suggests these Homo sapiens genes: NOTCH1, NOTCH2, NOTCH3, NOTCH4, STK11, TNF, PRKAA1, PRKAA2, PRKAB1, PRKAB2, PRKAG1, PRKAG2, PRKAG3, MFN2, AKT1, AKT2, AKT3, ATP8A2

Caption: The role of the Notch signaling pathway in reducing oxidative stress at CMC. The launch of the Notch signaling pathway enhances the synthesis of the Mfn2 protein responsible for mitophagy. The Notch1 receptor can bind to the tumor necrosis factor-α and block its action. The production of antioxidant enzymes is controlled through the Akt cascade. Energy conservation in the cell is achieved by activating the AMPK cascade. “Created with BioRender.com”.
Paper: The Role of the Notch Signaling Pathway in Recovery of Cardiac Function after Myocardial Infarction. Olga Kachanova, et al. Int J Mol Sci. 2022 Oct;23(20):12509. PMC9604421, F3
Pathway figure: The Notch Signaling Pathway in Recovery of Cardiac Function after Myocardial Infarction
